# KCNF1
Organism: Homo sapiens
Identifier: Q9H3M0
Protein name: Voltage-gated potassium channel regulatory subunit KCNF1

Regulation collected from pathway and interaction resources:
- Binding partners, no direction known: SERP1 [HuRI, IntAct; PMID 32296183]

Intercellular roles and location: intracellular, ion channel, peripheral, plasma membrane, receptor, transmembrane, transporter